homomethionine N-monooxygenase
Rhea reaction RHEA:33295

Enzyme classification: EC 1.14.14.42, homomethionine N-monooxygenase
Equation: L-hexahomomethionine + 2 reduced [NADPH--hemoprotein reductase] + 2 O2 = (E)-9-(methylsulfanyl)nonanal oxime + 2 oxidized [NADPH--hemoprotein reductase] + CO2 + 3 H2O + 2 H(+)
Participants:
- L-hexahomomethionine [L-hexahomomethionine zwitterion]: CHEBI:134636; formula C11H23NO2S, charge 0; SMILES CSCCCCCCCC[C@H]([NH3+])C(=O)[O-]
- 2 x reduced [NADPH--hemoprotein reductase]: GENERIC:11964; reactive part FMNH2 (CHEBI:57618)
- 2 x O2 [dioxygen]: CHEBI:15379; formula O2, charge 0; SMILES O=O
- (E)-9-(methylsulfanyl)nonanal oxime: CHEBI:134685; formula C10H21NOS, charge 0; SMILES CSCCCCCCCC/C=N/O
- CO2 [carbon dioxide]: CHEBI:16526; formula CO2, charge 0; SMILES O=C=O
- 2 x oxidized [NADPH--hemoprotein reductase]: GENERIC:11965; reactive part FMN (CHEBI:58210)
- 2 x H(+) [hydron]: CHEBI:15378; formula H, charge 1; SMILES [H+]
- 3 x H2O [water]: CHEBI:15377; formula H2O, charge 0; SMILES O
Reaction SMILES (left to right): CSCCCCCCCC[C@H]([NH3+])C(=O)[O-].CC1=C(C)C=C2C(=C1)NC1=C(NC(=O)NC1=O)N2C[C@H](O)[C@H](O)[C@H](O)COP(=O)([O-])[O-].CC1=C(C)C=C2C(=C1)NC1=C(NC(=O)NC1=O)N2C[C@H](O)[C@H](O)[C@H](O)COP(=O)([O-])[O-].O=O.O=O>>CSCCCCCCCC/C=N/O.CC1=C(C)C=C2C(=C1)/N=C1/C(=O)[N-]C(=O)N=C1N2C[C@H](O)[C@H](O)[C@H](O)COP(=O)([O-])[O-].CC1=C(C)C=C2C(=C1)/N=C1/C(=O)[N-]C(=O)N=C1N2C[C@H](O)[C@H](O)[C@H](O)COP(=O)([O-])[O-].O=C=O.[H]O[H].[H]O[H].[H]O[H].[H+].[H+]
Status: approved, chemically balanced.
Gene Ontology function: GO:0120526 homomethionine N-monooxygenase activity
Cross-references: MetaCyc RXNQT-4313; KEGG R08675
Comment: Multi-step reaction: RHEA:25747 + RHEA:25751 + RHEA:25698
Specific form of: an L-polyhomomethionine + 2 reduced [NADPH--hemoprotein reductase] + 2 O2 = an (E)-omega-(methylsulfanyl)-alkanal oxime + 2 oxidized [NADPH--hemoprotein reductase] + CO2 + 3 H2O + 2 H(+) (RHEA:51972)

Enzymes curated in Swiss-Prot (1 proteins, 1 organisms):
- Arabidopsis thaliana (Mouse-ear cress): CYP79F2, Hexahomomethionine N-hydroxylase (Q9FUY7; experimental)

Literature: PMID:12609033
